sanguinarine reductase
Rhea reaction RHEA:41668

Enzyme classification: EC 1.3.1.107, sanguinarine reductase
Equation: dihydrochelirubine + NADP(+) = chelirubine + NADPH
Left side:
- dihydrochelirubine: CHEBI:17789; formula C21H17NO5, charge 0; SMILES COc1cc2c(c3c1-c1ccc4cc5c(cc4c1N(C)C3)OCO5)OCO2
- NADP(+) [NADP(3−)]: CHEBI:58349; formula C21H25N7O17P3, charge -3; SMILES NC(=O)c1ccc[n+]([C@@H]2O[C@H](COP(=O)([O-])OP(=O)([O-])OC[C@H]3O[C@@H](n4cnc5c(N)ncnc54)[C@H](OP(=O)([O-])[O-])[C@@H]3O)[C@@H](O)[C@H]2O)c1
Right side:
- chelirubine: CHEBI:17031; formula C21H16NO5, charge 1; SMILES COc1cc2c(c3c[n+](C)c4c5cc6c(cc5ccc4c13)OCO6)OCO2
- NADPH [NADPH(4−)]: CHEBI:57783; formula C21H26N7O17P3, charge -4; SMILES NC(=O)C1=CN([C@@H]2O[C@H](COP(=O)([O-])OP(=O)([O-])OC[C@H]3O[C@@H](n4cnc5c(N)ncnc54)[C@H](OP(=O)([O-])[O-])[C@@H]3O)[C@@H](O)[C@H]2O)C=CC1
Reaction SMILES (left to right): CO/C1=C/C2=C(OCO2)C2=C1C1=C(C3=C/C4=C(\C=C/3C=C1)OCO4)N(C)C2.NC(=O)C1=CC=C[N+]([C@@H]2O[C@H](COP(=O)([O-])OP(=O)([O-])OC[C@H]3O[C@@H](N4C=NC5=C4N=CN=C5N)[C@H](OP(=O)([O-])[O-])[C@@H]3O)[C@@H](O)[C@H]2O)=C1>>COC1=CC2=C(OCO2)C2=C[N+](C)=C3C(=C12)C=C/C1=C/C2=C(\C=C/31)OCO2.NC(=O)C1=CN([C@@H]2O[C@H](COP(=O)([O-])OP(=O)([O-])OC[C@H]3O[C@@H](N4C=NC5=C4N=CN=C5N)[C@H](OP(=O)([O-])[O-])[C@@H]3O)[C@@H](O)[C@H]2O)C=CC1
Status: approved, chemically balanced.
Cross-references: MetaCyc RXN-15514; KEGG R10801

Enzymes curated in Swiss-Prot (1 proteins, 1 organisms):
- Eschscholzia californica (California poppy): SARED1, Sanguinarine reductase (D5JWB3; experimental; PMID:17080644, PMID:20378534)

Literature: PMID:17080644, PMID:20378534
